Pathway figure: MiRNAs involve in different types of cancers and colorectal cancer biomarkers
Paper: Potential Applications of DNA, RNA and Protein Biomarkers in Diagnosis, Therapy and Prognosis for Colorectal Cancer: A Study from Databases to AI-Assisted Verification. Xueli Zhang, et al. Cancers (Basel). 2019 Feb;11(2):172. PMC6407036, F4
Candidate Homo sapiens genes, from OCR of the figure and alias matching: NDUFA13, APC, PTEN, TP63, CYC1, BCL2, MMP16, ZEB2, ATM, CA6, SOX4, SHC4, SEA, GLI1, CAT, SPRY2, DYM

Caption: MiRNA in cancers. (A) MiRNAs involve in different types of cancers. (B) CRC Biomarkers in the miRNAs in cancer pathway. Different miRNAs and interactions among the miRNAs and a variety of genes, such as APC and K-ras have been involved in CRC initiation and progression process.
